Reaction: PMF [side 1] + L-alanylglycine [side 2] = PMF [side 2] + L-alanylglycine [side 1]
Mass and charge balanced. Transport between compartments.
Compounds:
- PMF (MNXM01; mnx:PMF), H, charge 1, SMILES [H+]
- L-alanylglycine (MNXM1368447; chebi:73786), C5H10N2O3, charge 0, SMILES C[C@H]([NH3+])C(=O)NCC(=O)[O-]

The same reaction in each source database:
- ModelSEED: H+ [inside] + L-alanylglycine [outside] = H+ [outside] + L-alanylglycine [inside]

Names: L-alanylglycine transport via proton antiport

Source identifiers: ModelSEED rxn12625
MetaNetX MNXR137133
